3,4-dihydroxybenzoate biosynthesis in Sclerotinia sclerotiorum (strain ATCC 18683 / 1980 / Ss-1) (White mold) (Whetzelinia sclerotiorum)

Class: Aromatic compound metabolism

Sub-pathway: 3,4-dihydroxybenzoate from 3-dehydroquinate
Step 1 of 2: Catabolic 3-dehydroquinase, gene qutE, UniProt A7F996, EC 4.2.1.10
  3-dehydroquinate = 3-dehydroshikimate + H2O [RHEA:21096]
  Evidence for the pathway: by sequence model
